Reaction: Glucose-1,2-(2)[glucose-1,3]-mannose oligosaccharide (MNXM18136) + (alpha-D-mannosyl)7-beta-D-mannosyl-diacetylchitobiosyl-L-asparagine, isoform A (protein) (MNXM5382) = (alpha-D-Glucosyl)3-(alpha-D-mannosyl)8-beta-D-mannosyl-diacetylchitobiosyl-L-asparagine (protein) (MNXM6013) + H2O (WATER)
Not balanced or not checked.
Compounds:
- Glucose-1,2-(2)[glucose-1,3]-mannose oligosaccharide (MNXM18136; biggM:glc3man)
- (alpha-D-mannosyl)7-beta-D-mannosyl-diacetylchitobiosyl-L-asparagine, isoform A (protein) (MNXM5382; biggM:m7masnA)
- (alpha-D-Glucosyl)3-(alpha-D-mannosyl)8-beta-D-mannosyl-diacetylchitobiosyl-L-asparagine (protein) (MNXM6013; biggM:g3m8masn)
- H2O (WATER; mnx:WATER), H2O, charge 0, SMILES [H]O[H]

The same reaction in each source database:
- BiGG: Glucose-1,2-(2)[glucose-1,3]-mannose oligosaccharide + (alpha-D-mannosyl)7-beta-D-mannosyl-diacetylchitobiosyl-L-asparagine, isoform A (protein) = H2O H2O + (alpha-D-Glucosyl)3-(alpha-D-mannosyl)8-beta-D-mannosyl-diacetylchitobiosyl-L-asparagine (protein)

Names: Endomannosidase (glc3man-producing), Golgi apparatus

Source identifiers: BiGG ENMAN3g
MetaNetX MNXR97928
